CPD-12106 (cpd23241) in ModelSEED biochemistry

Synonyms: a pentaglycine cross-bridge of peptidoglycan

MetaCyc CPD-12106

Consumed in:
- CPD-12106 + Protein-with-LPXTG-motif <=> Glycine + CPD-12107 (rxn21435, EC 3.4.22.70)
- CPD-12106 + Protein-with-NXTN-motif <=> Glycine + CPD-12109 (rxn21437, EC 3.4.22.71)
- H2O + CPD-12106 + Protein-with-NXTN-motif <=> CPD-12109 + Protein-With-N-Terminal-Asn (rxn42861, EC 3.4.22.71)
- H2O + CPD-12106 + Protein-with-LPXTG-motif <=> CPD-12107 + Protein-With-N-Terminal-Gly (rxn47396, EC 3.4.22.70)
- H2O + CPD-12106 + a protein with LAXTG motif <=> Protein-With-N-Terminal-Gly + a protein with LAXT carboxyl end attached to a pentaglycine cross-bridge of peptidoglycan (rxn57760)
- H2O + CPD-12106 + a protein with NPXTN motif <=> CPD-12109 + Protein-With-N-Terminal-Asn (rxn58107)